Drug: Fenetylline (INN)
KEGG drug D07944
Also called: Fenethylline; Fitton (TN)

## Properties
Formula: C18H23N5O2
Exact mass: 341.1852
Mol weight: 341.41

## Efficacy
Stimulant (central)

## Interactions
Drug interaction

## Class
Respiratory system agent
DG01616  Xanthine derivative
DG01612  Xanthine-type central nervous system stimulant

## Classification
Anatomical Therapeutic Chemical (ATC) classification > N NERVOUS SYSTEM > N06 PSYCHOANALEPTICS > N06B PSYCHOSTIMULANTS, AGENTS USED FOR ADHD AND NOOTROPICS > N06BA Centrally acting sympathomimetics > N06BA10 Fenetylline
Drug groups > Respiratory system agent > DG01616  Xanthine derivative > DG01612  Xanthine-type central nervous system stimulant > DG00971  Fenetylline
Narcotics and psychotropics in Japan [br08308.html] > Psychotropics by Cabinet order Article 3 (78 substances)

## Comment
ATC code: N06BA10
Chemical structure group: DG00971

## Cross-references
CAS: 3736-08-1
PubChem: 96024639
LigandBox: D07944
NIKKAJI: J8.234A
